EC 3.4.11.1: leucyl aminopeptidase (BRENDA) (part 7 of 19)
Reaction: release of an N-terminal amino acid, Xaa-/-Yaa-, in which Xaa is preferably Leu, but may be other amino acids including Pro although not Arg or Lys, and Yaa may be Pro. Amino acid amides and methyl esters are also readily hydrolysed, but rates on arylamides are exceedingly low

Inhibitors (-) (continued):
- 2-mercaptoethanol (strong inhibition); Bacillus subtilis [Xi 2015]
- 2-mercaptoethylamine; Schistosoma mansoni [Xu 1990]
- 3-[(1-amino-3-methylbutyl)hydroxyphosphinyl]-propionic acid; Sus scrofa [Grembecka 2003]
- 3-amino-1,2,3,4-tetrahydronaphthalene-2-carbohydroxamic acid; Bos taurus [Albrecht 2006]
- 3-amino-2-tetralone; Bos taurus [Albrecht 2006]
- 4,7-phenanthroline (0.5 mM, 95% activity); Pseudomonas aeruginosa [Cahan 2001]
- 4-amino-3-(L-arginylamino)benzoic acid; Homo sapiens [Papakyriakou 2015]
- 4-amino-3-(L-tyrosylamino)benzoic acid; Homo sapiens [Papakyriakou 2015]
- 4-amino-6,7-dimethyl-2,4,5,6-tetrahydropyrrolo[2,3-g]indazole-3-carboxylic acid; Plasmodium vivax [Rout 2016]
- 4-chloromercuribenzoate (inhibition of isozymes LAP1, LAP2, and LAP3); Hordeum vulgare [Ogiwara 2005]
- 4-chloromercuriphenylsulfonic acid (strong inhibition); Cannabis sativa [Arima 2000]
- actinonin (3-((1-((2-[hydroxymethyl]-1-pyrrolidinyl)carbonyl)-2-methylpropyl)carbamoyl)octanohydroxaminic acid); Trypanosoma cruzi marinkellei [Timm 2017]
- actinonin (3-((1-((2-[hydroxymethyl]-1-pyrrolidinyl)carbonyl)-2-methylpropyl)carbamoyl)octanohydroxaminic acid, actinonin in LmLAP-A is coordinated by the Mn2+ ions and hydrogen bonds); Leishmania major [Timm 2017]
- actinonin (3-((1-((2-[hydroxymethyl]-1-pyrrolidinyl)carbonyl)-2-methylpropyl)carbamoyl)octanohydroxaminic acid. Actinonin in TbLAP-A is coordinated by the Mn2+ ions and hydrogen bonds, overview); Trypanosoma brucei brucei [Timm 2017]
- actinonin (tight-binding, competitive inhibitor); Leishmania amazonensis, Leishmania donovani, Leishmania major [Morty 2002]
- Ag+; Lactococcus lactis subsp. lactis [Ye 2011]
- Al3+ (98% inhibition at 2 mM, complete inhibition at 10 mM); Aspergillus oryzae [Nampoothiri 2005]
- Al3+ (strong inhibition); Aspergillus sojae [Nampoothiri 2005]
- aliphatic alcohols (methanol to n-hexanol); Bos taurus, Sus scrofa [Delange 1971]
- alpha-keto-isocaproamide; Bos taurus, Sus scrofa [Delange 1971]
- amastatin; Homo sapiens, Streptomyces rimosus, Solanum lycopersicum, Schistosoma mansoni, Setaria cervi, Burkholderia pseudomallei, Clonorchis sinensis, Mycoplasma hyopneumoniae, Trypanosoma cruzi marinkellei [Lauffart 1988, Kohno 1986, Vitale 1986, Gu 1999, Kumagai 1991, Xu 1990, Gibson 1991, Hattori 2000, Pokharel 2006, Liew 2013, Kang 2012, Jarocki 2015, Timm 2017]
- amastatin (0.01 mM, 81% inhibition); Setaria cervi [Pokharel 2008]
- amastatin (inhibition of LAP-A1); Solanum lycopersicum [Walling 2004]
- amastatin (natural inhibitor); Bos taurus, Sus scrofa [Ogata 1996, Straeter 2004a]
- amastatin (strong inhibition); Streptomyces hygroscopicus [Karadzic 2002]
- amastatin (transition-state analogue); Bos taurus, Sus scrofa [Straeter 2004b]
- amastatin (transition-state analogue, low toxicity in vivo); Homo sapiens [Straeter 2004b]
- Amino acid hydroxamates; Bos taurus, Sus scrofa [Ogata 1996, Straeter 2004a]
- apstatin (strong inhibition); Leishmania amazonensis, Leishmania donovani, Leishmania major [Morty 2002]
- arphamenine A (non-tight-binding, competitive inhibitor); Leishmania amazonensis, Leishmania donovani, Leishmania major [Morty 2002]
- As3+ (arsenic is inhibitory for enzyme activity in roots as well as shoots. In both the cultivars (L. cvs. Malviya-36 and Pant-12) 50 mM As3+ treatment leads to about 5560% inhibition in roots at 20 d of growth; L. cvs. Malviya-36 and Pant-12. For seedlings in both the cultivars (L. cvs. Malviya-36 and Pant-12) 50 mM As3+ treatment leads to about 6281% inhibition in LAP activity; L. cvs. Malviya-36 and Pant-12.); Oryza sativa [Mishra 2006]
- autogenous low molecular weight inhibitor (regulatory function, modulation during periods of intensive polyketide antibiotics formation); Streptomyces hygroscopicus [Karadzic 2002]
- Ba2+; Schizosaccharomyces pombe [Herrera-Camacho 2007]
- Ba2+ (1 mM, 74% inhibition); Setaria cervi [Pokharel 2008]
- Ba2+ (slight inhibitory effect at 1 mM); Pagrus major [Wu 2008]
- bacitracin (87.7% activity at 0.02 mM); Aspergillus oryzae [Matsushita-Morita 2011]
- benzyl N-(3-amino-4-[[(2S)-2-amino-4-phenylbutanoyl]amino]benzoyl)-L-tryptophanate; Homo sapiens [Papakyriakou 2015]
- benzyl N-(3-amino-4-[[(2S)-2-amino-4-phenylbutanoyl]amino]benzoyl)-L-valinate; Homo sapiens [Papakyriakou 2015]
- benzyl N-(4-amino-3-[[(2S)-2-amino-4-phenylbutanoyl]amino]benzoyl)-L-tryptophanate; Homo sapiens [Papakyriakou 2015]
- benzyl N-[(2S,3R)-3-amino-2-hydroxy-4-phenylbutanoyl]-L-leucinate; Plasmodium vivax [Rout 2016]
- benzyl N-[3-amino-4-([(2S)-2-amino-4-[4-(benzyloxy)phenyl]butanoyl]amino)benzoyl]-L-tryptophanate; Homo sapiens [Papakyriakou 2015]
- benzyl N-[3-amino-4-(L-leucylamino)benzoyl]-L-tryptophanate; Homo sapiens [Papakyriakou 2015]
- benzyl N-[3-amino-4-(L-norleucylamino)benzoyl]-L-tryptophanate; Homo sapiens [Papakyriakou 2015]
- benzyl N-[3-amino-4-(L-norleucylamino)benzoyl]-L-valinate; Homo sapiens [Papakyriakou 2015]
- benzyl N-[3-amino-4-[(O-benzyl-L-tyrosyl)amino]benzoyl]-L-tryptophanate; Homo sapiens [Papakyriakou 2015]
- benzyl N-[4-amino-3-(D-norleucylamino)benzoyl]-L-valinate; Homo sapiens [Papakyriakou 2015]
- benzyl N-[4-amino-3-(L-norleucylamino)benzoyl]-L-tryptophanate; Homo sapiens [Papakyriakou 2015]
- benzyl N-[4-amino-3-(L-tyrosylamino)benzoyl]-L-tryptophanate; Homo sapiens [Papakyriakou 2015]
- benzyl N-[4-amino-3-(L-tyrosylamino)benzoyl]-L-valinate; Homo sapiens [Papakyriakou 2015]
- benzyl N-[4-amino-3-[(O-benzyl-L-tyrosyl)amino]benzoyl]-L-tryptophanate; Homo sapiens [Papakyriakou 2015]
- bestatin; Gallus gallus, Homo sapiens, Streptomyces rimosus, Bos taurus, Phaseolus vulgaris, Solanum lycopersicum, Schistosoma mansoni, Fasciola hepatica, Rattus norvegicus, Setaria cervi, Plasmodium falciparum, Haemaphysalis longicornis, Sus scrofa, Toxoplasma gondii, Babesia gibsoni, Lactococcus lactis subsp. lactis, Desulfurococcus amylolyticus, Fasciola gigantica, Clonorchis sinensis, Mycoplasma hyopneumoniae, Trypanosoma brucei brucei [Ichishima 1989, Lauffart 1988, Kohno 1986, Vitale 1986, Mikkonen 1992, Gu 1999, Burley 1991, Kumagai 1991, Xu 1990, Acosta 1998, Gibson 1991, Jösch 2003, Pokharel 2006, Gardiner 2006, Abouel-Nour 2005, Albrecht 2006, Hatta 2006, Skinner-Adams 2007, Huang 2009, Jia 2010, Jia 2009, Ye 2011, Slutskaya 2012, Changklungmoa 2012, Kang 2012]
- bestatin; further papers [Deng 2012, Jarocki 2015, Fang 2019, Timm 2017]
- bestatin (0.001 mM, 58% inhibition); Setaria cervi [Pokharel 2008]
- bestatin (0.05 mM 35.6% inhibition); Pyrococcus horikoshii [Dura 2005]
- bestatin (0.1 mM: 3% activity, activity); Trypanosoma cruzi [Cadavid-Restrepo 2011]
- bestatin (0.4% residual activity at 0.001 mM); Cryptosporidium parvum [Kang 2011]
- bestatin (100 ng/ml, 29% inhibition, competitive); Schizosaccharomyces pombe [Herrera-Camacho 2007]
- bestatin (16.4% activity at 0.05 mM); Eisenia fetida [Chen 2011]
- bestatin (17% inhibition at 0.01 mM, 88% at 0.1 mM); Plasmodium vivax [Lee 2010]
- bestatin (18.9% residual activity at 0.05 mM); Paragonimus westermani [Song 2008]
- bestatin (22.3% residual activity at 0.01 mM); Pagrus major [Wu 2008]
- bestatin (28.3% activity at 0.02 mM); Aspergillus oryzae [Matsushita-Morita 2011]
- bestatin (87.0% inhibition at 0.3 mM); Encephalitozoon hellem [Millership 2002]
- bestatin (92.5% inhibition at 0.3 mM); Encephalitozoon cuniculi [Millership 2002]
- bestatin ([(2S,3R)-3-amino-2-hydroxy-4-phenyl-butanoyl]-L-leucine, a potent and slow binding inhibitor); Plasmodium vivax [Rout 2016]
- bestatin (a metal-chelating inhibitor of M17 aminopeptidases with antimalarial activity, the type of metal ion present at site 1 influences the mode of binding by bestatin); Plasmodium falciparum [Maric 2009]
- bestatin (a specific inhibitor of aminopeptidase; a specific inhibitor of aminopeptidase, complete inhibition); Schistosoma mansoni [Maggioli 2018]
- bestatin (antimalarial activity of aminopeptidase inhibitors); Plasmodium falciparum [Stack 2007]
- bestatin (complete inhibition at 20 nM); Taenia pisiformis [Zhang 2018b]
- bestatin (complete inhibition at 37° and 1 mM within 20 min); Salmonella enterica [Mathew 2000]
- bestatin (inhibition of LAP-A1); Solanum lycopersicum [Walling 2004]
- bestatin (inhibits enzyme activity by 77% at 0.1 mM); Acanthamoeba castellanii [Lee 2015]
- bestatin (natural inhibitor); Bos taurus, Sus scrofa [Ogata 1996, Straeter 2004a]
- bestatin (nearly complete inhibition at 0.05 mM); Schistosoma japonicum, Schistosoma mansoni [McCarthy 2004]
- bestatin (slow-binding, competitive); Sus scrofa [Yoon 2011]
- bestatin (strong inhibition); Leishmania amazonensis, Leishmania donovani, Leishmania major [Morty 2002]
- bestatin (transition-state analogue); Bos taurus, Homo sapiens, Sus scrofa [Straeter 2004b]
- bestatin (transition-state analogue, complete inhibition); Phaseolus vulgaris [Walling 2004]
- bestatin methyl ester; Plasmodium falciparum [Stack 2007]
- Ca2+; Fasciola hepatica, Bacillus sp. (in: Bacteria), Aspergillus sojae, Schizosaccharomyces pombe, Babesia gibsoni [Acosta 1998, Lee 1998, Nampoothiri 2005, Herrera-Camacho 2007, Jia 2009]
- Ca2+ (40% inhibition at 1 mM, 54% at 10 mM); Pseudoalteromonas telluritireducens [Zhang 2018a]
- Ca2+ (68.4% inhibition at 1 mM); Bacillus subtilis [Xi 2015]
- Ca2+ (70% inhibition at 2 mM); Aspergillus oryzae [Nampoothiri 2005]
- Ca2+ (complete inhibition at 0.1-10 mM); Leishmania amazonensis [Morty 2002]
- Ca2+ (inhibitory at 10 mM); Plasmodium vivax [Lee 2010]
- Ca2+ (partially inactivated at 1 mM); Eisenia fetida [Chen 2011]
- Ca2+ (slight inhibitory effect at 1 mM); Pagrus major [Wu 2008]
- Cd2+; Aspergillus sojae [Nampoothiri 2005]
- Cd2+ (0.1 mM, 93% loss of activity); Thermotoga maritima [Ratnayake 2003]
- Cd2+ (1 mM, 96% inhibition); Setaria cervi [Pokharel 2008]
- Cd2+ (80% inhibition at 2 mM); Aspergillus oryzae [Nampoothiri 2005]
- Cd2+ (at concentration of 1 mM, the enzyme is strongly inactivated by Cd2+ (38.2% residual activity)); Pagrus major [Wu 2008]
- Cd2+ (complete inhibition at 10 mM); Pseudoalteromonas telluritireducens [Zhang 2018a]
- Cd2+ (strongly inactivated at 1 mM); Eisenia fetida [Chen 2011]
- Chloromethylketones; Bos taurus [Hanson 1976]
- Chloroquine (1 mM, 70% inhibition); Schizosaccharomyces pombe [Herrera-Camacho 2007]
- citrate (10 mM and 20 mM, 15% inhibition); Morimus funereus [Bozic 2008]
- Citric acid; Sus scrofa [Ledeme 1981]
- CN-; Bos taurus, Brassica sp., Oryctolagus cuniculus, Proteus vulgaris, Rattus norvegicus, Sus scrofa, trout [Appel 1974]
- Co2+; Fasciola hepatica [Acosta 1998]
- Co2+ (0.1 mM, 86% loss of activity); Thermotoga maritima [Ratnayake 2003]
- Co2+ (17% inhibition at 1 mM, 63% at 10 mM); Pseudoalteromonas telluritireducens [Zhang 2018a]
- Co2+ (39% activation at 2 mM, 40% inhibition at 10 mM); Aspergillus oryzae [Nampoothiri 2005]
- Co2+ (activates at 0.1-1.0 mM, inhibitory at 1.0-10 mM); Acanthamoeba castellanii [Lee 2015]
- Co2+ (activates at 2 mM, inhibits at 10 mM and above); Aspergillus sojae [Nampoothiri 2005]
- Co2+ (slight inhibition); Cannabis sativa [Arima 2000]
- Cu2+; Bos taurus, Sus scrofa, Brassica sp., Homo sapiens, Oryctolagus cuniculus, Proteus vulgaris, Rattus norvegicus, trout, Aspergillus oryzae, Lingulodinium polyedra, Bacillus sp. (in: Bacteria), Schizosaccharomyces pombe, Babesia gibsoni [Delange 1971, Appel 1974, Nakadai 1973a, Nakadai 1973b, Nakadai 1973c, Jones 1972, Sankievicz 1999, Lee 1998, Herrera-Camacho 2007, Jia 2009]
- Cu2+ (0.1 mM, 86% loss of activity); Thermotoga maritima [Ratnayake 2003]
- Cu2+ (1 mM, 75% inhibition); Setaria cervi [Pokharel 2008]
- Cu2+ (1.0 mM); Plasmodium falciparum [Stack 2007]
- Cu2+ (10 mM); Haemaphysalis longicornis [Hatta 2006]
- Cu2+ (2 mM: 4.5% activity in crude enzyme solution); Aspergillus oryzae [Lin 2010]
- Cu2+ (86% inhibition at 2 mM, complete inhibition at 10 mM); Aspergillus oryzae [Nampoothiri 2005]
- Cu2+ (93% inhibition at 1 mM); Leishmania amazonensis [Morty 2002]
- Cu2+ (at concentration of 1 mM, the enzyme is strongly inactivated by Cu2+ (2.3% residual activity)); Pagrus major [Wu 2008]
- Cu2+ (at concentrations higher than 0.1 mM); Streptomyces rimosus [Vitale 1986]
- Cu2+ (complete inhibition at 0.1 mM); Pseudoalteromonas telluritireducens [Zhang 2018a]
- Cu2+ (slight inhibition at 1 mM); Bacillus subtilis [Xi 2015]
- Cu2+ (strong inhibition); Aspergillus sojae [Nampoothiri 2005]
- Cu2+ (strongly inactivated at 1 mM); Eisenia fetida [Chen 2011]
- Cys-Gly (inhibits the activity of the Zn2+-Zn2+-enzyme with substrate Leu-Gly competitively); Bos taurus [Cappiello 2006]
- cysteine (20% inhibition at 2 mM); Solanum tuberosum [Vujcic 2010]
- cysteine (competitive); Morimus funereus [Bozic 2008]
- D,L-Alpha-hydroxyisocaproamide; Bos taurus, Sus scrofa [Delange 1971]
- D-leucine; Lactobacillus acidophilus [Machuga 1984]
- diisopropylfluorophosphate; Aspergillus oryzae [Nakadai 1977]
- dithiothreitol; Bacillus sp. (in: Bacteria) [Lee 1998]
- dithiothreitol (10 mM, completely inhibited); Pseudomonas aeruginosa [Cahan 2001]
- DL-thiorphan (slight inhibition at 0.1 mM); Leishmania amazonensis, Leishmania donovani, Leishmania major [Morty 2002]
- Dodecylamino aliphatic alcohols; Sus scrofa [Ledeme 1981]
- DTT (3.6% activity at 1 mM); Aspergillus oryzae [Matsushita-Morita 2011]
- DTT (complete inhibition at 1 mM, 50°C, 1 h); Bacillus subtilis [Xi 2015]
- DTT (strong inhibition); Streptomyces hygroscopicus [Karadzic 2002]
- E-64 (40.4% residual activity at 0.015 mM); Pagrus major [Wu 2008]
- EDTA; Streptomyces rimosus, Solanum lycopersicum, Lingulodinium polyedra, Fasciola hepatica, Setaria cervi, Plasmodium falciparum, Lactococcus lactis subsp. lactis, Desulfurococcus amylolyticus, Burkholderia pseudomallei, Clonorchis sinensis, Mycoplasma hyopneumoniae [Vitale 1986, Gu 1999, Sankievicz 1999, Acosta 1998, Pokharel 2006, Maric 2009, Ye 2011, Slutskaya 2012, Liew 2013, Kang 2012, Jarocki 2015]
- EDTA (0.1 mM, complete inhibition); Thermotoga maritima [Ratnayake 2003]
- EDTA (1 mM, 56% inhibition); Schizosaccharomyces pombe [Herrera-Camacho 2007]
- EDTA (10 mM inhibition); Plasmodium falciparum [Stack 2007]
- EDTA (10 mM, 60% activity); Pseudomonas aeruginosa [Cahan 2001]
- EDTA (10 mM, 93% inhibition); Setaria cervi [Pokharel 2008]
- EDTA (10 mM: 55% activity, restored by Mn2+ and Ca2+); Trypanosoma cruzi [Cadavid-Restrepo 2011]
- EDTA (2 mM, 80% inhibition); Pyrococcus horikoshii [Dura 2005]
- EDTA (21.3% residual activity at 10 mM); Paragonimus westermani [Song 2008]
- EDTA (38% inhibition at 1 mM, 97% at 10 mM); Plasmodium vivax [Lee 2010]
- EDTA (40.7% activity at 5 mM, 6.7% activity after extensive dialysis against 5 mM, restored to 60.1% with 0.05 mM Zn2+); Eisenia fetida [Chen 2011]
- EDTA (50% inhibition at 5 mM); Schistosoma mansoni [McCarthy 2004]
- EDTA (6.7% residual activity at 1 mM); Cryptosporidium parvum [Kang 2011]
- EDTA (abolishes enzyme activity at 1 mM); Acanthamoeba castellanii [Lee 2015]
- EDTA (almost completely inhibited at 1 mM); Aspergillus oryzae [Matsushita-Morita 2011]
- EDTA (complete inhibition at 0.15 mM); Taenia pisiformis [Zhang 2018b]
- EDTA (complete inhibition at 1 mM, 50°C, 1 h, the activity can be restored by Co2+ and partially by Zn2+); Bacillus subtilis [Xi 2015]
- EDTA (inactivation can be restored by divalent cations); Salmonella enterica [Mathew 2000]
- EDTA (inhibits SmLAP2, complete inhibition); Schistosoma mansoni [Maggioli 2018]
- EDTA (reactivation by divalent cations); Homo sapiens [Kohno 1986]
- EDTA (significant inhibition, Co2+, Mn2+, and Ca2+ ions, but not Zn2+ ions, restore the enzyme activity); Aspergillus sojae [Huang 2015]
- EDTA (strong inhibition); Leishmania amazonensis, Leishmania donovani, Leishmania major, Pseudoalteromonas telluritireducens [Morty 2002, Zhang 2018a]
- EDTA (strong inhibitor, the enzyme loses 83% of its activity when it is dialyzed extensively against 1 mM EDTA in 25 mM sodium phosphate buffer (pH 7.0), whereas the loss can be restored by Zn2+ to 97% at 0.05 mM and to 81% at 0.1 mM of its original activity, the recovery of enzymatic activity by Mn2+ reaches 94% at 0.5 mM and 79% at 1 mM, on the other hand, the enzymatic activity recovery by Ca2+ and Mg2+ is lower than that by Zn2+ and Mn2+, the former reaches 46% and the latter, 26%, at 1 mM); Pagrus major [Wu 2008]
- EGTA; Leishmania amazonensis, Leishmania donovani, Leishmania major [Morty 2002]
- EGTA (10 mM, 48% activity); Pseudomonas aeruginosa [Cahan 2001]
- EGTA (25.4% residual activity at 5 mM); Pagrus major [Wu 2008]
- EGTA (43.7% activity at 5 mM); Eisenia fetida [Chen 2011]
- Fe2+; Bos taurus, Brassica sp., Oryctolagus cuniculus, Proteus vulgaris, Rattus norvegicus, Sus scrofa, trout, Bacillus sp. (in: Bacteria), Aspergillus sojae [Appel 1974, Lee 1998, Nampoothiri 2005]
- Fe2+ (1 mM, 73% inhibition); Setaria cervi [Pokharel 2008]
- Fe2+ (15% activation at 2 mM, 55% inhibition at 10 mM); Aspergillus oryzae [Nampoothiri 2005]
- Fe2+ (2 mM: 37.9% activity in crude enzyme solution); Aspergillus oryzae [Lin 2010]
- Fe2+ (complete inhibition at 1-10 mM); Leishmania amazonensis [Morty 2002]
- Fe2+ (partially inactivated by Fe2+ (53.9% residual activity at 1 mM)); Pagrus major [Wu 2008]
- Fe2+ (strongly inactivated at 1 mM); Eisenia fetida [Chen 2011]
- Fe3+; Bos taurus, Brassica sp., Oryctolagus cuniculus, Proteus vulgaris, Rattus norvegicus, Sus scrofa, trout [Appel 1974]
- glycerol; Bos taurus, Sus scrofa [Delange 1971]
- glycine; Setaria cervi [Pokharel 2008]
- GSH (slight inhibition); Leishmania donovani, Leishmania major [Morty 2002]
- guanidinium hydrochloride (hexameric LAP is almost completely inactivated, showing 0.6% residual activity, by incubation with 2.5 M GuHCl and 40 mM DTT for 3 h at room temperature); Sus scrofa [Laslo 2009]
- heavy metals; Morimus funereus [Bozic 2003]
- Hg2+; Bos taurus, Sus scrofa, Brassica sp., Oryctolagus cuniculus, Proteus vulgaris, Rattus norvegicus, trout, Aspergillus oryzae [Delange 1971, Appel 1974, Nakadai 1973a, Nakadai 1973c, Light 1972]
- iodoacetate; Lactococcus lactis subsp. lactis [Ye 2011]
- iodoacetic acid; Homo sapiens [Kohno 1986]
- iodoacetic acid (slight inhibition); Cannabis sativa [Arima 2000]

References:
[Ogata 1996] Ogata, K.; Ohno, R.; Morioka, S.; Terao, K. Further study on association of 5SrRNA-L5 protein complex and methionyl-tRNA to methionyl-tRNA synthetase in the macromolecular aminoacyl-tRNA synthetase complex (1996), J. Biochem., 120, 869-880.
[Delange 1971] Delange, R.J.; Smith, E.L. Leucine aminopeptidase and other N-terminal exopeptidases (1971), The Enzymes, 2nd Ed. (Boyer, P. D. , Lardy, H. , Myrbäck, K. , eds. ), 3, 81-118.
[Appel 1974] Appel, W. Aminopeptidasen und Aminosaeurearylamidasen (1974), Methods Enzym. Anal. , 3rd Ed. (Bergmeyer, H. U. , ed. ), 1, 987-1015.
[Ichishima 1989] Ichishima, E.; Yamagata, Y.; Chiba, H.; Sawaguchi, K.; Tanaka, T. Soluble and bound forms of aminopeptidase in hen's egg yolk (1989), Agric. Biol. Chem., 53, 1867-1872.
[Lauffart 1988] Lauffart, B.; McDermott, J.; Gibson, A.; Mantle, D. Purification and characterization of leucine aminopeptidase from human cerebral cortex (1988), Biochem. Soc. Trans., 16, 850-851.
[Kohno 1986] Kohno, H.; Kanda, S.; Kanno, T. Immunoaffininty purification and characterization of leucine aminopeptidase from human liver (1986), J. Biol. Chem., 61, 10744-10748.
[Vitale 1986] Vitale, L.; Renko, M.; Lenarcic, B.; Turk, V.; Pokorny, M. Streptomyces rimosus extracellular proteases (1986), Appl. Microbiol. Biotechnol., 23, 449-455.
[Machuga 1984] Machuga, E.J.; Ives, D.H. Isolation and characterization of an aminopeptidase from Lactobacillus acidophilus (1984), Biochim. Biophys. Acta, 789, 26-36.
[Ledeme 1981] Ledeme, N.; Hennon, G.; Vincent-Fiquet, O.; Plaquet, R. Purification and enzymatic properties of an L-leucine aminopeptidase from swine liver (1981), Biochim. Biophys. Acta, 660, 262-270.
[Nakadai 1973a] Nakadai, T.; Nasuno, S.; Iguchi, N. Purification and properties of leucine aminopeptidase I from Aspergillus oryzae (1973), Agric. Biol. Chem., 37, 757-765.
[Nakadai 1973b] Nakadai, T.; Nasuno, S.; Iguchi, N. Purification and properties of leucine aminopeptidase II from Aspergillus oryzae (1973), Agric. Biol. Chem., 37, 767-774.
[Nakadai 1973c] Nakadai, T.; Nasuno, S.; Iguchi, N. Purification and properties of aminopeptidase III from Aspergillus oryzae (1973), Agric. Biol. Chem., 37, 775-782.
[Nakadai 1977] Nakadai, S.; Nasuno, S. Purification and properties of leucine aminopeptidase IV from Aspergillus oryzae (1977), Agric. Biol. Chem., 41, 1657-1666.
[Hanson 1976] Hanson, H.; Frohne, M. Crystalline leucine aminopeptidase from lens (1976), Methods Enzymol., 45, 504-521.
[Mikkonen 1992] Mikkonen, A. Purification and characterization of leucine aminopeptidase from kidney bean cotyledons (1992), Physiol. Plant., 84, 393-398.
[Jones 1972] Jones, D.D.; Williams, G.; Prochazka, B. Multiple molecular forms of enzymes hydrolyzing L-leucyl-beta-naphtylamide during gestation (1972), Enzymologia, 43, 325-332.
[Light 1972] Light, A. Leucine aminopeptidase in sequence determination of peptides (1972), Methods Enzymol., 25B, 253-262.
[Gu 1999] Gu, Y.Q.; Holzer, F.M.; Walling, L. Overexpression, purification and biochemical characterization of the wound-induced leucine aminopeptidase of tomato (1999), Eur. J. Biochem., 263, 726-735.
[Burley 1991] Burley, S.K.; David, P.R.; Lipscomb, W.N. Leucine aminopeptidase: Bestatin inhibition and a model for enzyme-catalyzed peptide hydrolysis (1991), Proc. Natl. Acad. Sci. USA, 88, 6916-6920.
[Sankievicz 1999] Sankievicz, D.; Colepicolo, P. A new member of the leucyl aminopeptidase family purified and identified from a marine unicellular algae (1999), Biochem. Biophys. Res. Commun., 262, 557-561.
[Kumagai 1991] Kumagai, Y.; Watanabe, Y.; Fujimoto, Y. Purification and characterization of leucine-specific aminopeptidase from the soluble fraction of human placenta (1991), Biochem. Med. Metab. Biol., 46, 110-118.
[Xu 1990] Xu, Y.Z.; Shawar, S.M.; Dresden, M.H. Schistosoma mansoni: Purification and characterization of a membrane-associated leucine aminopeptidase (1990), Exp. Parasitol., 70, 124-133.
[Acosta 1998] Acosta, D.; Goni, F.; Carmona, C. Characterization and partial purification of a leucine aminopeptidase from Fasciola hepatica (1998), J. Parasitol., 84, 1-7.
[Lee 1998] Lee, G.D.; Chun, S.S.; Kho, Y.H.; Chun, H.K. Purification and properties of an extracellular leucine aminopeptidase from the Bacillus sp. N2 (1998), J. Appl. Microbiol., 84, 561-566.
[Gibson 1991] Gibson, A.M.; Biggins, J.A.; Lauffart, B.; Mantle, D.; McDermott, J.R. Human brain leucyl aminopeptidase: Isolation, characterization and specificity against some neuropeptide (1991), Neuropeptides, 19, 163-168.
[Mathew 2000] Mathew, Z.; Knox, T.M.; Miller, C.G. Salmonella enterica serovar Typhimurium peptidase B is a leucyl aminopeptidase with specificity for acidic amino acids (2000), J. Bacteriol., 182, 3383-3393.
[Jösch 2003] Jösch, C.; Klotz, L.O.; Sies, H. Identification of cytosolic leucyl aminopeptidase (EC 3.4.11.1) as the major cysteinylglycine-hydrolysing activity in rat liver (2003), Biol. Chem., 384, 213-218.
[Bozic 2003] Bozic, N.; Vuicic, Z.; Nenadovic, V.; Ivanovic, J. Partial purification and characterization of midgut leucyl aminopeptidase of Morimus funereus (coleoptera: cerambycidae) larvae (2003), Comp. Biochem. Physiol. B, 134, 231-241.
[Hattori 2000] Hattori, A.; Kitatani, K.; Matsumoto, H.; Miyazawa, S.; Rogi, T.; Tsuruoka, N.; Mizutani, S.; Natori, Y.; Tsujimoto, M. Characterization of recombinant human adipocyte-derived leucine aminopeptidase expressed in chinese hamster ovary cells (2000), J. Biochem., 128, 755-762.
[Morty 2002] Morty, R.E.; Morehead, J. Cloning and characterization of a leucyl aminopeptidase from three pathogenic Leishmania species (2002), J. Biol. Chem., 29, 26057-26065.
[Karadzic 2002] Karadzic, I.; Izrael, L.; Gojgic-Cvijovic, G.; Vujcic, Z. Leucine aminopeptidase from Streptomyces hygroscopicus is controlled by a low molecular weight inhibitor (2002), J. Biosci. Bioeng., 94, 309-314.
[Grembecka 2003] Grembecka, J.; Mucha, A.; Cierpicki, T.; Kafarski, P. The most potent organophosphorus inhibitors of leucine aminopeptidase. Structure-based design, chemistry, and activity (2003), J. Med. Chem., 46, 2641-2655.
[Cappiello 2006] Cappiello, M.; Alterio, V.; Amodeo, P.; Del Corso, A.; Scaloni, A.; Pedone, C.; Moschini, R.; De Donatis, G.M.; De Simone, G.; Mura, U. Metal ion substitution in the catalytic site greatly affects the binding of sulfhydryl-containing compounds to leucyl aminopeptidase (2006), Biochemistry, 45, 3226-3234.
[Arima 2000] Arima, K.; Uchikoba, T.; Shimada, M.; Yonezawa, H.; Kaneda, M. Purification and some properties of an aminopeptidase from the seeds of Cannabis sativa (2000), Biosci. Biotechnol. Biochem., 64, 1055-1057.
[Pokharel 2006] Pokharel, D.R.; Rai, R.; Kumar, P.; Chaturvedi, C.M.; Rathaur, S. Tissue localization of collagenase and leucine aminopeptidase in the bovine filarial parasite Setaria cervi (2006), Filaria J., 5, DOI:10.1186/1475-2883-5-7.
[Straeter 2004a] Straeter, N.; Lipscomb, W.N. Leucine aminopeptidase (2004), Handbook of Metalloproteins (Messerschmidt, A. ; Huber R. Wieghardt, K. ; Poulos, T. , eds. ) Wiley, 3, 199-207.
[Straeter 2004b] Straeter, N.; Lipscomb, W.N. Leucyl aminopeptidase (animal) (2004), Handbook of Proteolytic Enzymes (2nd Edition), 1, 896-901.
[Walling 2004] Walling, L.L. Leucyl aminopeptidase (plant) (2004), Handbook of Proteolytic Enzymes (2nd Edition), 1, 901-905.
[McCarthy 2004] McCarthy, E.; Stack, C.; Donnelly, S.M.; Doyle, S.; Mann, V.H.; Brindley, P.J.; Stewart, M.; Day, T.A.; Maule, A.G.; Dalton, J.P. Leucine aminopeptidase of the human blood flukes, Schistosoma mansoni and Schistosoma japonicum (2004), Int. J. Parasitol., 34, 703-714.
[Cahan 2001] Cahan, R.; Axelrad, I.; Safrin, M.; Ohmann, D.E.; Kessler, E. A secreted aminopeptidase of Pseudomonas aeruginosa (2001), J. Biol. Chem., 276, 43645-43652.
[Gardiner 2006] Gardiner, D.L.; Trenholme, K.R.; Skinner-Adams, T.S.; Stack, C.M.; Dalton, J.P. Overexpression of leucyl aminopeptidase in Plasmodium falciparum parasites. Target for the antimalarial activity of bestatin (2006), J. Biol. Chem., 281, 1741-1745.
[Abouel-Nour 2005] Abouel-Nour, M.F.; Lotfy, M.; El-Kady, I.; El-Shahat, M.; Doughty, B.L. Localization of leucine aminopeptidase in the Schistosoma mansoni eggs and in liver tissue from infected mice (2005), J. Egypt. Soc. Parasitol., 35, 147-156.
[Millership 2002] Millership, J.J.; Chappell, C.; Okhuysen, P.C.; Snowden, K.F. Characterization of aminopeptidase activity from three species of microsporidia: Encephalitozoon cuniculi, Encephalitozoon hellem, and Vittaforma corneae (2002), J. Parasitol., 88, 843-848.
[Nampoothiri 2005] Nampoothiri, K.M.; Nagy, V.; Kovacs, K.; Szakacs, G.; Pandey, A. L-Leucine aminopeptidase production by filamentous Aspergillus fungi (2005), Lett. Appl. Microbiol., 41, 498-504.
[Ogiwara 2005] Ogiwara, N.; Amano, T.; Satoh, M.; Shioi, Y. Leucine aminopeptidase from etiolated barley seedlings: characterization and partial purification of isoforms (2005), Plant Sci., 168, 575-581.
[Pokharel 2008] Pokharel, D.R.; Rathaur, S. Purification and characterization of a leucine aminopeptidase from the bovine filarial parasite Setaria cervi (2008), Acta Trop., 106, 1-8.
[Albrecht 2006] Albrecht, S.; Defoin, A.; Salomon, E.; Tarnus, C.; Wetterholm, A.; Haeggstroem, J.Z. Synthesis and structure activity relationships of novel non-peptidic metallo-aminopeptidase inhibitors (2006), Bioorg. Med. Chem., 14, 7241-7257.
[Bozic 2008] Bozic, N.; Ivanovic, J.; Nenadovic, V.; Bergstroem, J.; Larsson, T.; Vujcic, Z. Purification and properties of major midgut leucyl aminopeptidase of Morimus funereus (Coleoptera, Cerambycidae) larvae (2008), Comp. Biochem. Physiol. B, 149, 454-462.
[Herrera-Camacho 2007] Herrera-Camacho, I.; Rosas-Murrieta, N.H.; Rojo-Dominguez, A.; Millan, L.; Reyes-Leyva, J.; Santos-Lopez, G.; Suarez-Rendueles, P. Biochemical characterization and structural prediction of a novel cytosolic leucyl aminopeptidase of the M17 family from Schizosaccharomyces pombe (2007), FEBS J., 274, 6228-6240.
[Hatta 2006] Hatta, T.; Kazama, K.; Miyoshi, T.; Umemiya, R.; Liao, M.; Inoue, N.; Xuan, X.; Tsuji, N.; Fujisaki, K. Identification and characterisation of a leucine aminopeptidase from the hard tick Haemaphysalis longicornis (2006), Int. J. Parasitol., 36, 1123-1132.
[Stack 2007] Stack, C.M.; Lowther, J.; Cunningham, E.; Donnelly, S.; Gardiner, D.L.; Trenholme, K.R.; Skinner-Adams, T.S.; Teuscher, F.; Grembecka, J.; Mucha, A.; Kafarski, P.; Lua, L.; Bell, A.; Dalton, J.P. Characterization of the Plasmodium falciparum M17 leucyl aminopeptidase. A protease involved in amino acid regulation with potential for antimalarial drug development (2007), J. Biol. Chem., 282, 2069-2080.
[Skinner-Adams 2007] Skinner-Adams, T.S.; Lowther, J.; Teuscher, F.; Stack, C.M.; Grembecka, J.; Mucha, A.; Kafarski, P.; Trenholme, K.R.; Dalton, J.P.; Gardiner, D.L. Identification of phosphinate dipeptide analog inhibitors directed against the Plasmodium falciparum M17 leucine aminopeptidase as lead antimalarial compounds (2007), J. Med. Chem., 50, 6024-6031.
[Mishra 2006] Mishra, S.; Dubey, R.S. Inhibition of ribonuclease and protease activities in arsenic exposed rice seedlings: role of proline as enzyme protectant (2006), J. Plant Physiol., 163, 927-936.
[Wu 2008] Wu, G.P.; Cao, M.J.; Chen, Y.; Liu, B.X.; Su, W.J. Leucine aminopeptidase from red sea bream (Pagrus major) skeletal muscle: purification, characterization, cellular location, and tissue distribution (2008), J. Agric. Food Chem., 56, 9653-9660.
[Song 2008] Song, S.M.; Park, J.H.; Kim, J.; Kim, S.I.; Hong, Y.C.; Kong, H.H.; Chung, D.I. Identification and characterization of Paragonimus westermani leucine aminopeptidase (2008), Parasitol. Int., 57, 334-341.
[Huang 2009] Huang, H.; Tanaka, H.; Hammock, B.D.; Morisseau, C. Novel and highly sensitive fluorescent assay for leucine aminopeptidases (2009), Anal. Biochem., 391, 11-16.
[Maric 2009] Maric, S.; Donnelly, S.M.; Robinson, M.W.; Skinner-Adams, T.; Trenholme, K.R.; Gardiner, D.L.; Dalton, J.P.; Stack, C.M.; Lowther, J. The M17 leucine aminopeptidase of the malaria parasite Plasmodium falciparum: importance of active site metal ions in the binding of substrates and inhibitors (2009), Biochemistry, 48, 5435-5439.
[Vujcic 2010] Vujcic, Z.; Loncar, N.; Dojnov, B.; Milovanovic, A.; Vujcic, M.; Bozic, N. Characterisation of leucyl aminopeptidase from Solanum tuberosum tuber (2010), Food Chem., 121, 418-423.
[Laslo 2009] Laslo, A.C.; Ganea, E.; Obinger, C. Refolding of hexameric porcine leucine aminopeptidase using a cationic detergent and dextrin-10 as artificial chaperones (2009), J. Biotechnol., 140, 162-168.
[Jia 2010] Jia, H.; Nishikawa, Y.; Luo, Y.; Yamagishi, J.; Sugimoto, C.; Xuan, X. Characterization of a leucine aminopeptidase from Toxoplasma gondii (2010), Mol. Biochem. Parasitol., 170, 1-6.
[Lee 2010] Lee, J.Y.; Song, S.M.; Seok, J.W.; Jha, B.K.; Han, E.T.; Song, H.O.; Yu, H.S.; Hong, Y.; Kong, H.H.; Chung, D.I. M17 leucine aminopeptidase of the human malaria parasite Plasmodium vivax (2010), Mol. Biochem. Parasitol., 170, 45-48.
[Jia 2009] Jia, H.; Terkawi, M.A.; Aboge, G.O.; Goo, Y.K.; Luo, Y.; Li, Y.; Yamagishi, J.; Nishikawa, Y.; Igarashi, I.; Sugimoto, C.; Fujisaki, K.; Xuan, X. Characterization of a leucine aminopeptidase of Babesia gibsoni (2009), Parasitology, 136, 945-952.
[Lin 2010] Lin, S.; Chen, L.; Wen, C.; Chu, W. Extracellular leucine aminopeptidase produced by Aspergillus oryzae LL1 and LL2 (2010), Afr. J. Microbiol. Res., 4, 158-168.
[Yoon 2011] Yoon, H.Y.; Shim, S.H.; Baek, L.J.; Hong, J.I. Small-molecule probe using dual signals to monitor leucine aminopeptidase activity (2011), Bioorg. Med. Chem. Lett., 21, 2403-2405.
[Cadavid-Restrepo 2011] Cadavid-Restrepo, G.; Gastardelo, T.; Faudry, E.; De Almeida, H.; Bastos, I.; Negreiros, R.; Lima, M.; Assump?ß?£o, T.; Almeida, K.; Ragno, M.; Ebel, C.; Ribeiro, B.; Felix, C.; Santana, J. The major leucyl aminopeptidase of Trypanosoma cruzi (LAPTc) assembles into a homohexamer and belongs to the M17 family of metallopeptidases (2011), BMC Biochem., 12, 46.
[Matsushita-Morita 2011] Matsushita-Morita, M.; Tada, S.; Suzuki, S.; Hattori, R.; Marui, J.; Furukawa, I.; Yamagata, Y.; Amano, H.; Ishida, H.; Takeuchi, M.; Kashiwagi, Y.; Kusumoto, K. Overexpression and characterization of an extracellular leucine aminopeptidase from Aspergillus oryzae (2011), Curr. Microbiol., 62, 557-564.
[Ye 2011] Ye, X.; Ng, T. Purification and characterisation of a leucine aminopeptidase from Lactococcus lactis subsp. lactis cultured in skim milk (2011), Int. Dairy J., 21, 501-503.
[Kang 2011] Kang, J.; Ju, H.; Sohn, W.; Na, B. Molecular cloning and characterization of a M17 leucine aminopeptidase of Cryptosporidium parvum (2011), Parasitology, 138, 682-690.
[Chen 2011] Chen, S.; Cao, M.; Su, W.; Wu, G. Purification and characterization of a novel leucine aminopeptidase from the earthworm Eisenia foetida (2011), Process Biochem., 46, 1641-1648.
[Dura 2005] Dura, M.A.; Receveur-Brechot, V.; Andrieu, J.P.; Ebel, C.; Schoehn, G.; Roussel, A.; Franzetti, B. Characterization of a TET-like aminopeptidase complex from the hyperthermophilic archaeon Pyrococcus horikoshii (2005), Biochemistry, 44, 3477-3486.
[Slutskaya 2012] Slutskaya, E.S.; Bezsudnova, E.Y.; Mardanov, A.V.; Gumerov, V.M.; Rakitina, T.V.; Popov, V.O.; Lipkin, V.M. Characterization of a novel M42 aminopeptidase from crenarchaeon Desulfurococcus kamchatkensis (2012), Dokl. Biochem. Biophys., 442, 30-32.
[Liew 2013] Liew, S.M.; Tay, S.T.; Puthucheary, S.D. Enzymatic and molecular characterisation of leucine aminopeptidase of Burkholderia pseudomallei (2013), BMC Microbiol., 13, 110.
[Changklungmoa 2012] Changklungmoa, N.; Chaithirayanon, K.; Kueakhai, P.; Meemon, K.; Riengrojpitak, S.; Sobhon, P. Molecular cloning and characterization of leucine aminopeptidase from Fasciola gigantica (2012), Exp. Parasitol., 131, 283-291.
[Papakyriakou 2015] Papakyriakou, A.; Zervoudi, E.; Tsoukalidou, S.; Mauvais, F.X.; Sfyroera, G.; Mastellos, D.C.; van Endert, P.; Theodorakis, E.A.; Vourloumis, D.; Stratikos, E. 3,4-diaminobenzoic acid derivatives as inhibitors of the oxytocinase subfamily of m1 aminopeptidases with immune-regulating properties (2015), J. Med. Chem., 58, 1524-1543.
[Kang 2012] Kang, J.; Ju, H.; Ju, J.; Sohn, W.; Kim, T.; Bahk, Y.; Hong, S.; Na, B. Comparative biochemical and functional properties of two leucine aminopeptidases of Clonorchis sinensis (2012), Mol. Biochem. Parasitol., 182, 17-26.
[Deng 2012] Deng, C.; Sun, J.; Li, X.; Wang, L.; Hu, X.; Wang, X.; Chen, W.; Lv, X.; Liang, C.; Li, W.; Huang, Y.; Li, R.; Wu, Z.; Yu, X.; Xu, J. Molecular identification and characterization of leucine aminopeptidase 2, an excretory-secretory product of Clonorchis sinensis (2012), Mol. Biol. Rep., 39, 9817-9826.
[Jarocki 2015] Jarocki, V.M.; Santos, J.; Tacchi, J.L.; Raymond, B.B.; Deutscher, A.T.; Jenkins, C.; Padula, M.P.; Djordjevic, S.P. MHJ_0461 is a multifunctional leucine aminopeptidase on the surface of Mycoplasma hyopneumoniae (2015), Open biology, 5, 140175.
[Ratnayake 2003] Ratnayake, S.; Selvarkumar, P.; Hayashi, K. A putative proline iminopeptidase of Thermotoga maritima is a leucine aminopeptidase with lysine-p-nitroanilide hydrolyzing activity (2003), Enzyme Microb. Technol., 32, 414-421 .
[Huang 2015] Huang, W.Q.; Zhong, L.F.; Meng, Z.Z.; You, Z.J.; Li, J.Z.; Luo, X.C. The structure and enzyme characteristics of a recombinant leucine aminopeptidase rLap1 from Aspergillus sojae and its application in debittering (2015), Appl. Biochem. Biotechnol., 177, 190-206 .
[Rout 2016] Rout, S.; Mahapatra, R.K. In silico screening of novel inhibitors of M17 leucine amino peptidase (LAP) of Plasmodium vivax as therapeutic candidate (2016), Biomed. Pharmacother., 82, 192-201 .
[Zhang 2018a] Zhang, H.; Wang, H.; Liu, R.; Wang, L.; Song, L. Cloning and characterization of a leucine aminopeptidase from Pseudoalteromonas telluritireducens DSM 16098, a strain isolated from hydrothermal vents fluid (2018), Deep-Sea Res. Part I: Oceanogr. Res. Pap., 138, 114-121 .
[Zhang 2018b] Zhang, S.; Cai, X.; Luo, X.; Wang, S.; Guo, A.; Hou, J.; Wu, R. Molecular cloning and characterization of leucine aminopeptidase gene from Taenia pisiformis (2018), Exp. Parasitol., 186, 1-9 .
[Xi 2015] Xi, H.; Tian, Y.; Zhou, N.; Zhou, Z.; Shen, W. Characterization of an N-glycosylated Bacillus subtilis leucine aminopeptidase expressed in Pichia pastoris (2015), J. Basic Microbiol., 55, 236-246 .
[Fang 2019] Fang, C.; Zhang, J.; Yang, H.; Peng, L.; Wang, K.; Wang, Y.; Zhao, X.; Liu, H.; Dou, C.; Shi, L.; Zhao, C.; Liang, S.; Li, D.; Wang, X. Leucine aminopeptidase 3 promotes migration and invasion of breast cancer cells through upregulation of fascin and matrix metalloproteinases-2/9 expression (2019), J. Cell. Biochem., 120, 3611-3620 .
[Maggioli 2018] Maggioli, G.; Rinaldi, G.; Giaudrone, I.; Berasain, P.; Tort, J.F.; Brindley, P.J.; Carmona, C. Expression, purification and characterization of two leucine aminopeptidases of the blood fluke, Schistosoma mansoni (2018), Mol. Biochem. Parasitol., 219, 17-23 .
[Timm 2017] Timm, J.; Valente, M.; Garcixada-Caballero, D.; Wilson, K.; Gonzalez-Pacanowska, D. Structural characterization of acidic M17 leucine aminopeptidases from the TriTryps and evaluation of their role in nutrient starvation in Trypanosoma brucei (2017), mSphere, 2, e00226-17 .
[Lee 2015] Lee, Y.R.; Na, B.K.; Moon, E.K.; Song, S.M.; Joo, S.Y.; Kong, H.H.; Goo, Y.K.; Chung, D.I.; Hong, Y. Essential role for an M17 leucine aminopeptidase in encystation of Acanthamoeba castellanii (2015), PLoS ONE, 10, e0129884 .